Poly(A)-specific ribonuclease PARN (gene PARN, UniProt P69341, BMDBP00443)

Organism: Bos taurus
Type: enzyme
EC: 3.1.13.4
General function: Involved in magnesium ion binding
Specific function: 3'-exoribonuclease that has a preference for poly(A) tails of mRNAs, thereby efficiently degrading poly(A) tails. Exonucleolytic degradation of the poly(A) tail is often the first step in the decay of eukaryotic mRNAs and is also used to silence certain maternal mRNAs translationally during oocyte maturation and early embryonic development. Involved in nonsense-mediated mRNA decay, a critical process of selective degradation of mRNAs that contain premature stop codons. Also involved in degradation of inherently unstable mRNAs that contain AU-rich elements (AREs) in their 3'-UTR, possibly via its interaction with KHSRP. Probably mediates the removal of poly(A) tails of AREs mRNAs, which constitutes the first step of destabilization (By similarity). Interacts with both the 3'-end poly(A) tail and the 5'-end cap structure during degradation, the interaction with the cap structure being required for an efficient degradation of poly(A) tails (By similarity) (PubMed:10698948, PubMed:9736620). Also able to recognize poly(A) tails of microRNAs such as MIR21 and H/ACA box snoRNAs (small nucleolar RNAs) leading to microRNAs degradation or snoRNA increased stability (By similarity).

Associated metabolites
Adenosine monophosphate; Magnesium